MNXR187413: reaction in the MetaNetX namespace

Reaction: H(+) (MNXM1) + AMP (MNXM728294) + S-[1-(5-O-phospho-beta-D-ribofuranosyl)-5-(sulfanylcarbonyl)pyridinium-3-carbonyl]-L-cysteine residue (MNXM742097) = an [L-cysteine desulfurase] (MNXM6308) + 1-(5-O-phospho-beta-D-ribofuranosyl)-5-(sulfanylcarbonyl)pyridinium-3-carbonyl adenylate (MNXM745226)
Mass and charge balanced.
Compounds:
- H(+) (MNXM1; mnx:PROTON), H, charge 1, SMILES [H+]
- AMP (MNXM728294; chebi:456215), C10H12N5O7P, charge -2, SMILES NC1=NC=NC2=C1N=CN2[C@@H]1O[C@H](COP(=O)([O-])[O-])[C@@H](O)[C@H]1O
- S-[1-(5-O-phospho-beta-D-ribofuranosyl)-5-(sulfanylcarbonyl)pyridinium-3-carbonyl]-L-cysteine residue (MNXM742097; chebi:137357), C15H15N2O10PS2*2, charge -2, SMILES [*]N[C@@H](CSC(=O)C1=CC(C(=O)[S-])=C[N+]([C@@H]2O[C@H](COP(=O)([O-])[O-])[C@@H](O)[C@H]2O)=C1)C([*])=O
- an [L-cysteine desulfurase] (MNXM6308; metacycM:L-Cysteine-Desulfurases), C3H5NOS*2, charge 0, SMILES [*]N[C@@H](CS)C([*])=O
- 1-(5-O-phospho-beta-D-ribofuranosyl)-5-(sulfanylcarbonyl)pyridinium-3-carbonyl adenylate (MNXM745226; chebi:137358), C22H23N6O16P2S, charge -3, SMILES NC1=NC=NC2=C1N=CN2[C@@H]1O[C@H](COP(=O)([O-])OC(=O)C2=CC(C(=O)[S-])=C[N+]([C@@H]3O[C@H](COP(=O)([O-])[O-])[C@@H](O)[C@H]3O)=C2)[C@@H](O)[C@H]1O

The same reaction in each source database:
- ModelSEED rxn47390: L-Cysteine-Desulfurases + 1-(5-O-phospho-beta-D-ribofuranosyl)-5-(sulfanylcarbonyl)pyridin-1-ium-3-carbonyl adenylate = AMP + H+ + CPD-20517
